# lysine decarboxylase
KEGG ortholog K01582
Symbol: ldcC, cadA
EC: 4.1.1.18

[Reactions catalysed]
  L-Lysine <=> Cadaverine + CO2 (R00462)

[Pathways]
  Lysine degradation (map00310)
  Tropane, piperidine and pyridine alkaloid biosynthesis (map00960)
  Metabolic pathways (map01100)
  Biosynthesis of secondary metabolites (map01110)
  Microbial metabolism in diverse environments (map01120)

[Modules]
  Lysine degradation, bacteria, L-lysine => succinate (M00956)

[Functional classification]
  Enzymes > 4. Lyases > 4.1  Carbon-carbon lyases > 4.1.1  Carboxy-lyases > 4.1.1.18  lysine decarboxylase

[Genes in model organisms]
  Escherichia coli K-12 MG1655: ldcC, cadA

[Cross-references]
  COG: COG1982
  GO: 0008923

[References]
  Yamamoto Y et al. The Escherichia coli ldcC gene encodes another lysine decarboxylase, probably a constitutive enzyme. Genes Genet Syst 72:167-72 (1997) PMID:9339543
